One subsystem of iCstr1116FB23 (BioModels MODEL2304270004), a genome-scale metabolic model of Corynebacterium striatum: 8 reactions and 11 genes.

reaction | equation | compartment | EC | gene rule | PMID
Cyanide sulfurtransferase | Hydrogen cyanide + Thiosulfate => 2 H+ + Sulfite + Thiocyanate | default | 2.8.1.1 | I6I73_09175 or I6I73_09415 or I6I73_04800 | -
Sulfate adenylyltransferase | ATP + H+ + Sulfate => Adenosine 5'-phosphosulfate + Diphosphate | default | 2.7.7.4 | I6I73_09055 and I6I73_09060 | -
Adenylyl-sulfate kinase | Adenosine 5'-phosphosulfate + ATP => ADP + H+ + 3'-Phosphoadenylyl sulfate | default | 2.7.1.25 | I6I73_09060 | -
3'-Phospho-5'-adenylyl sulfate 3'-phosphohydrolase | H2O + 3'-Phosphoadenylyl sulfate => Adenosine 5'-phosphosulfate + Phosphate | default | 3.1.3.7 | I6I73_03750 | -
Phosphoadenylyl-sulfate reductase (thioredoxin) | 3'-Phosphoadenylyl sulfate + Reduced thioredoxin => 2 H+ + Adenosine 3',5'-bisphosphate + Sulfite + Oxidized thioredoxin | default | 1.8.4.8 | I6I73_07905 or I6I73_08535 or I6I73_09050 | -
Serine O-acetyltransferase | Acetyl-CoA + L-Serine <=> O-Acetyl-L-serine + Coenzyme A | default | 2.3.1.30 | I6I73_09895 | -
Cysteine synthase | O-Acetyl-L-serine + Hydrogen sulfide => Acetate + L-Cysteine | default | 2.5.1.47, 2.5.1.65 | I6I73_09900 | -
O-succinylhomoserine lyase (H2S) | Hydrogen sulfide + O-Succinyl-L-homoserine <=> L-Homocysteine + Succinate | default | 2.5.1.-, 2.5.1.48 | - | -

Genes: I6I73_09060, I6I73_03750, I6I73_09175, I6I73_09415, I6I73_04800, I6I73_09900, I6I73_07905, I6I73_08535, I6I73_09050, I6I73_09055, I6I73_09895

Subsystem: Sulfur metabolism